Ripply3 (MGI:MGI:2181192)
Organism: Mus musculus
Type: Gene Ontology causal activity model

Annotated activities:
- Ripply3 acts causally upstream of or within negative regulation of cell population proliferation [mutant phenotype: PMID 25053427]